MNXR199813: reaction in the MetaNetX namespace

Reaction: a 2,3-bis-O-geranylfarnesyl-sn-glycero-phospholipid (MNXM1562853) + 20 a reduced ferredoxin [iron-sulfur] cluster (MNXM169) = a C25,25 archaeol phospholipid (MNXM1563108) + 20 an oxidized ferredoxin [iron-sulfur] cluster (MNXM178)
Not balanced or not checked.
Compounds:
- a 2,3-bis-O-geranylfarnesyl-sn-glycero-phospholipid (MNXM1562853; metacycM:Digeranylfarnesyl-glycero-phospholipids), C53H87O6P*, charge -1, SMILES [*]OP(=O)([O-])OC[C@H](COC/C=C(\C)CC/C=C(\C)CC/C=C(\C)CC/C=C(\C)CCC=C(C)C)OC/C=C(\C)CC/C=C(\C)CC/C=C(\C)CC/C=C(\C)CCC=C(C)C
- a reduced ferredoxin [iron-sulfur] cluster (MNXM169; metacycM:Reduced-ferredoxins), Fe2S2*8, charge 1, SMILES [*][*][Fe+2]1([*][*])[S-2][Fe+3]([*][*])([*][*])[S-2]1
- a C25,25 archaeol phospholipid (MNXM1563108; metacycM:Sesterterpanyl-glycero-phospholipids), C53H107O6P*, charge -1, SMILES [*]OP(=O)([O-])OC[C@H](COCC[C@H](C)CCC[C@H](C)CCC[C@H](C)CCC[C@H](C)CCCC(C)C)OCC[C@H](C)CCC[C@H](C)CCC[C@H](C)CCC[C@H](C)CCCC(C)C
- an oxidized ferredoxin [iron-sulfur] cluster (MNXM178; metacycM:Oxidized-ferredoxins), Fe2S2*8, charge 2, SMILES [*][*][Fe+3]1([*][*])[S-2][Fe+3]([*][*])([*][*])[S-2]1
EC numbers: 1.3.7.M2

The same reaction in each source database:
- MetaCyc RXN-23124: a C25,25 archaeol phospholipid + 20 an oxidized ferredoxin [iron-sulfur] cluster <= a 2,3-bis-O-geranylfarnesyl-sn-glycero-phospholipid + 20 a reduced ferredoxin [iron-sulfur] cluster + 20 H+
